Neurotransmitter Signaling Pathway (SBML model, repository sybila/biodivine-boolean-models)

Publication: PMID 17010384

Background A Boolean network is a simple computational model that may provide insight into the overall behavior of genetic networks and is represented by variables with two possible states (on/off), of the individual nodes/genes of the network. In this study, a Boolean network model has been used to simulate a molecular pathway between two neurotransmitter receptor, dopamine and glutamate receptor, systems in order to understand the consequence of using logic gate rules between nodes, which have two possible states (active and inactive). Results The dynamical properties of this Boolean network model of the biochemical pathway shows that, the pathway is stable and that, deletion/knockout of certain biologically important nodes cause significant perturbation to this network. The analysis clearly shows that in addition to the expected components dopamine and dopamine receptor 2 (DRD2), Ca2+ ions play a critical role in maintaining stability of the pathway. Conclusion So this method may be useful for the identification of potential genetic targets, whose loss of function in biochemical pathways may be responsible for disease onset. The molecular pathway considered in this study has been implicated with a complex disorder like schizophrenia, which has a complex multifactorial etiology.

Compartments: cytosol

Species
- Dopamine: symbol S_1; initial 0; levels 0-1. PubChem ID: CID 681
- Protein_Phosphatase_1: symbol S_2; initial 0; levels 0-1. Each protein phosphatase 1 molecule consists of a catalytic subunit and one or several regulatory subunits. Isoforms of the catalytic subunit
- Packaging_Proteins: symbol S_3; initial 0; levels 0-1
- Tryosine_hydroxylase: symbol S_4; initial 0; levels 0-1. Tyrosine 3-monooxygenase, UniProt ID: P07101
- Glutamate_Receptor: symbol S_5; initial 0; levels 0-1. Glutamate Receptor 1 UniProt ID: P42261
- Calcineurin: symbol S_6; initial 0; levels 0-1. Heterodimer composed of one catalytic subunit and one regulatory subunit. There are three isoforms of the catalytic subunit:
- Dopamine_Receptor_2: symbol S_7; initial 0; levels 0-1. D(2) dopamine receptor UniProt ID: P14416
- Protein_Kinase_A: symbol S_8; initial 0; levels 0-1. Holoenzyme consisting of a regulatory subunit dimer and a catalytic subunit bound to each regulatory subunit. Isoforms of the catalytic subunits:
- Exocytosis: symbol S_9; initial 0; levels 0-1. A form of active and bulk transport that enables cells to expell molecules, such as neurotransmitters, out of the cell.
- Glutamate: symbol S_10; initial 0; levels 0-1. PubChem ID: CID 23672308
- COMT: symbol S_11; initial 0; levels 0-1. COMT protein UniProt ID: Q9BWC7
- Dopamine_Receptor_1: symbol S_12; initial 0; levels 0-1. UniProt ID: P21728 D(1A) domaine receptor
- Phospholipase_C: symbol S_13; initial 0; levels 0-1. Membrane Associated: Phospholipase A2, membrane associated, UniProt ID: P14555 or cytosolic: Cytosolic phospholipase A2,
- Calcium: symbol S_14; initial 0; levels 0-1. Calcium Ion PubChem ID: CID 271
- DARPP32: symbol S_15; initial 0; levels 0-1. Protein phosphatase 1 regulatory subunit 1B UniProt ID:Q9UD71
- Adenylate_cyclase: symbol S_16; initial 0; levels 0-1. Adenylate cyclase type 9 UnitProt ID: O60503

Logical rules
- Dopamine: level 1 if S_4 = 1 and not (S_11 = 1); otherwise 0
   inputs: Tryosine_hydroxylase (activates), COMT (inhibits)
   Tyrosine hydroxylase up-regulates dopamine, and COMT down-regulates dopamine. Tyrosine hydroxylase and not COMT activates dopamine [1].
- Protein_Phosphatase_1: level 1 if not (S_15 = 1); otherwise 0
   inputs: DARPP32 (inhibits)
   DARPP32 inhibits protein phosphatase 1 [1].
- Packaging_Proteins: level 1 if S_5 = 1; otherwise 0
   inputs: Glutamate_Receptor (activates)
   Activation of glutamate receptor results in activation of the packaging proteins [1].
- Tryosine_hydroxylase: level 1 if S_4 = 1; otherwise 0
   inputs: Tryosine_hydroxylase (activates)
   Tyrosine hydroxylase activates itself [1].
- Glutamate_Receptor: level 1 if S_8 = 1 and S_10 = 1 and not (S_2 = 1); otherwise 0
   inputs: Protein_Phosphatase_1 (inhibits), Protein_Kinase_A (activates), Glutamate (activates)
   The activation of glutamate receptor, needs the presence of both protein kinase A and the ligand, glutamate therefore, a ??AND?? gate between protein kinase A and glutamate, ??AND NOT?? protein phosphatase 1 [1].
- Calcineurin: level 1 if S_14 = 1; otherwise 0
   inputs: Calcium (activates)
   The intracellular calcium activates calcineurin [1,2].
- Dopamine_Receptor_2: level 1 if S_1 = 1; otherwise 0
   inputs: Dopamine (activates)
   Dopamine directly activates dopamine receptor 2 [1].
- Protein_Kinase_A: level 1 if S_16 = 1; otherwise 0
   inputs: Adenylate_cyclase (activates)
   Adenylate cyclase directly activates protein kinase A [1].
- Exocytosis: level 1 if S_3 = 1; otherwise 0
   inputs: Packaging_Proteins (activates)
   Presence of packaging proteins causes exocytosis [1].
- Glutamate: level 1 if S_10 = 1; otherwise 0
   inputs: Glutamate (activates)
   Glutamate activates itself [1].
- COMT: level 1 if S_1 = 1; otherwise 0
   inputs: Dopamine (activates)
   Dopamine directly activates COMT [1].
- Dopamine_Receptor_1: level 1 if S_1 = 1; otherwise 0
   inputs: Dopamine (activates)
   Dopamine directly activates dopamine receptor 1 [1].
- Phospholipase_C: level 1 if S_7 = 1; otherwise 0
   inputs: Dopamine_Receptor_2 (activates)
   The dopamine receptor 2 directly activates phospholipase C [1].
- Calcium: level 1 if S_13 = 1 or S_5 = 1; otherwise 0
   inputs: Phospholipase_C (activates), Glutamate_Receptor (activates)
   Calcium is activated by either phospholipase C or glutamate receptor [1].
- DARPP32: level 1 if S_8 = 1 and not (S_6 = 1); otherwise 0
   inputs: Protein_Kinase_A (activates), Calcineurin (inhibits)
   DARPP32 is activated by protein kinase A and not by calcineurin [1].
- Adenylate_cyclase: level 1 if S_12 = 1 and not (S_7 = 1); otherwise 0
   inputs: Dopamine_Receptor_2 (inhibits), Dopamine_Receptor_1 (activates)
   Adenylate cyclase is activated by dopamine receptor 1 and not by dopamine receptor 2 [1].